OR13C4 (Homo sapiens): relations recorded in Comparative Toxicogenomics Database
Pathway Commons computed the links between genes from records about chemicals. Many just mean that two genes share a chemical or a treatment in the cited papers.

OR13C4 is affected by CGP 52608 [PMID 28238834]; aflatoxin B1 [PMID 27153756]; disodium selenite [PMID 18175754]; valproic acid [PMID 29154799].
OR13C4 is in a complex with RORA.